Reaction: N-acetyl-L-aspartate (MNXM2139) [side 1] = N-acetyl-L-aspartate (MNXM2139) [side 2]
Mass and charge balanced. Transport between compartments.
Compounds:
- N-acetyl-L-aspartate (MNXM2139; chebi:16953), C6H7NO5, charge -2, SMILES CC(=O)N[C@@H](CC(=O)[O-])C(=O)[O-]

The same reaction in each source database:
- BiGG: N-Acetyl-L-aspartate [model boundary] = N-Acetyl-L-aspartate [extracellular]
- BiGG: N-Acetyl-L-aspartate [cytosol] = N-Acetyl-L-aspartate [mitochondrion]
- VMH: N-acetyl-L-aspartate(2-) [mitochondrion] => N-acetyl-L-aspartate(2-) [cytosol]

Names: Exchange of N-Acetyl-L-Aspartate; N-acetyl-L-aspartate transport (mitochondria to cytosol)

Source identifiers: BiGG EX_Nacasp_e, BiGG NACASPtm, VMH NACASPtm
MetaNetX MNXR138648
